A KEGG ortholog group

Functional classification
KEGG Orthology (KO) > Brite Hierarchies > Protein families: genetic information processing > Membrane trafficking
Membrane trafficking > Endosome - Golgi transport > Tethering complex > TRAPP complex II
Membrane trafficking > Endoplasmic reticulum (ER) - Golgi transport > Forward pathways > TRAPP complex I

Name of this ortholog: trafficking protein particle complex subunit 3
KEGG ortholog K20302
Symbol: TRAPPC3, BET3

Genes in model organisms
Homo sapiens (human): TRAPPC3L, TRAPPC3
Mus musculus (house mouse): Trappc3, Trappc3l
Drosophila melanogaster (fruit fly): Bet3
Caenorhabditis elegans (nematode): trpp-3
Saccharomyces cerevisiae (budding yeast): BET3
Arabidopsis thaliana (thale cress): AT5G54750
Rattus norvegicus (rat): Trappc3l, Trappc3
Danio rerio (zebrafish): trappc3
Schizosaccharomyces pombe (fission yeast): bet3
Oryza sativa japonica (Japanese rice): 4333064, 4344075

References
Yip CK et al. Molecular architecture of the TRAPPII complex and implications for vesicle tethering. Nat Struct Mol Biol 17:1298-304 (2010) doi:10.1038/nsmb.1914
